PVRL4: innate immunity interactions
Curated in InnateDB. Organism: Homo sapiens.

- ZNF582 interacts with PVRL4 (physical association). anti tag coimmunoprecipitation, epithelial cell, embryonic kidney cell line, PMID 26186194